(15Z,18Z,21Z,24Z,27Z)-triacontapentaenoyl-CoA (cpd40400) in ModelSEED biochemistry

formula C51H80N7O17P3S, charge -4; SMILES CC/C=C\C/C=C\C/C=C\C/C=C\C/C=C\CCCCCCCCCCCCCC(=O)SCCNC(=O)CCNC(=O)[C@H](O)C(C)(C)COP(=O)([O-])OP(=O)([O-])OC[C@H]1O[C@@H](n2cnc3c(N)ncnc32)[C@H](O)[C@@H]1OP(=O)([O-])[O-]; InChIKey WPHHFWCXOZFJJJ-PWNBCAMESA-J

Synonyms: (15Z,18Z,21Z,24Z,27Z)-triacontapentaenoyl-coenzyme A(4-); (omega-3) triacontapentanoyl-CoA(4-); 15cis,18cis,21cis,24cis,27cis-triacontapentaenoyl-CoA(4-); 3'-phosphonatoadenosine 5'-{3-[(3R)-3-hydroxy-2,2-dimethyl-4-({3-[(2-{[(15Z,18Z,21Z,24Z,27Z)-triaconta-15,18,21,24,27-pentaenoyl]sulfanyl}ethyl)amino]-3-oxopropyl}amino)-4-oxobutyl] diphosphate}; C30:5(omega-3)-CoA(4-)

ChEBI 74247

Formed in:
- NADPH + H+ + (2E,15Z,18Z,21Z,24Z,27Z)-triacontahexaenoyl-CoA => NADP + (15Z,18Z,21Z,24Z,27Z)-triacontapentaenoyl-CoA (rxn50999)
Consumed in:
- H+ + Malonyl-CoA + (15Z,18Z,21Z,24Z,27Z)-triacontapentaenoyl-CoA <=> CoA + CO2 + 3-oxo-(17Z,20Z,23Z,26Z,29Z)-dotriacontapentaenoyl-CoA (rxn50554)